# pituitary
Organism: Homo sapiens
Source: TFcensus, tissue

Members (26):
BHLHE41, CREB3L2, CREBL2, EGR1, ETV5, INSM1, LHX3, MEIS2, MSX1, NR1D2, PEG3, PITX1, PLAGL1, POU1F1, SALL2, SIX3, SIX6, STAT4, TBX19, ZBTB20, ZFHX4, ZIM2, ZNF292, ZNF331, ZNF91, ZSCAN18